Target: GM2A
Organism: Homo sapiens
Identifier: P17900
Protein name: Ganglioside GM2 activator

Regulation collected from pathway and interaction resources:
- MYC (Myc proto-oncogene protein) represses transcription of GM2A [TFactS; PMID 11085504]
- SP1 (Transcription factor Sp1) induces transcription of GM2A [TRRUST, DoRothEA confidence D; PMID 10987359]

Intercellular roles and location: ecm, extracellular, intracellular